Terpenoid biosynthesis in Lavandula stoechas (Butterfly lavender)

Class: Secondary metabolite biosynthesis

Member: (-)-endo-fenchol synthase, chloroplastic, gene FENS, UniProt T1RRJ4, EC 4.2.3.10, 4.2.3.-
  (2E)-geranyl diphosphate => alpha-pinene + diphosphate [RHEA:25662] PMID:24943828
  (2E)-geranyl diphosphate + H2O => (1S,2S,4R)-endo-fenchol + diphosphate [RHEA:20565] PMID:24943828
  (2E)-geranyl diphosphate => limonene + diphosphate [RHEA:68640] PMID:24943828
  Cofactors: Mg(2+), Mn(2+)
  Location: Plastid, chloroplast
  Evidence for the pathway: experimental (PMID:24943828)
Member: Germacrene A synthase, gene GEAS, UniProt T1RRS0, EC 4.2.3.-
  (2E,6E)-farnesyl diphosphate => germacrene A + diphosphate [RHEA:25452] PMID:24943828
  (2E,6E)-farnesyl diphosphate => (1S,2S,4R)-beta-elemene + diphosphate [RHEA:68712] PMID:24943828
  Cofactors: Mg(2+), Mn(2+)
  Location: Plastid, chloroplast
  Evidence for the pathway: experimental (PMID:24943828)
Member: Alpha pinene synthase, chloroplastic, gene PINS, UniProt T1RRL8, EC 4.2.3.-
  (2E)-geranyl diphosphate => alpha-pinene + diphosphate [RHEA:25662]
  Cofactors: Mg(2+), Mn(2+)
  Location: Plastid, chloroplast
  Evidence for the pathway: by similarity
